MNXR103939: Arachidonate 5-Lipoxygenase

Reaction: 2 12-hydroxyeicosatetraenoate (MNXM1368130) + O2 (MNXM735438) = 2 leukotriene B4 (MNXM1368516)
Mass and charge balanced.
Compounds:
- 12-hydroxyeicosatetraenoate (MNXM1368130; biggM:CE0347), C20H31O3, charge -1, SMILES CCCCC/C=C\CC(O)/C=C\C=C/C/C=C/CCCC(=O)[O-]
- O2 (MNXM735438; chebi:15379), O2, charge 0, SMILES O=O
- leukotriene B4 (MNXM1368516; chebi:57461), C20H31O4, charge -1, SMILES CCCCC/C=C\C[C@@H](O)/C=C/C=C/C=C\[C@@H](O)CCCC(=O)[O-]

The same reaction in each source database:
- BiGG RE3513C (Arachidonate 5-Lipoxygenase): 2 Leukotriene B4(1-) = O2 O2 + 2 12-hydroxyeicosatetraenoate
- BiGG RE3513N (RE3513): 2 Leukotriene B4(1-) = O2 O2 + 2 12-hydroxyeicosatetraenoate
- BiGG RE3513R (Arachidonate 5-Lipoxygenase): 2 Leukotriene B4(1-) = O2 O2 + 2 12-hydroxyeicosatetraenoate
- VMH RE3513C: O2 + 2 12-hydroxyeicosatetraenoate => 2 leukotriene B4(1-)
- VMH RE3513N: O2 + 2 12-hydroxyeicosatetraenoate => 2 leukotriene B4(1-)
- VMH RE3513R: O2 + 2 12-hydroxyeicosatetraenoate => 2 leukotriene B4(1-)
